Reaction: a ubiquinone (MNXM1088977) + ethanol (MNXM1108092) = a ubiquinol (MNXM1088978) + acetaldehyde (MNXM75)
Not balanced or not checked.

The same reaction in each source database:
- Rhea: ethanol + a ubiquinone = a ubiquinol + acetaldehyde

Names: alcohol dehydrogenase (quinone)
EC numbers: 1.1.5.5 (alcohol dehydrogenase (quinone))
Source identifiers: Rhea 26442
MetaNetX MNXR166486
